KLRF1 (killer cell lectin like receptor F1)
Homo sapiens, PhosphoSitePlus regulatory sites

Protein type: Membrane protein, integral; Receptor, misc.
UniProt: Q9NZS2

Modified sites with a known effect (1):
- Y7 phosphorylation: _MQDEERyMTLNVQS | function: molecular association, regulation | protein binding: Syk (induced); Lck (induced); ZAP70 (induced) | note: required for KLRF1-mediated cytotoxicity | PMID 21149606
